MNXR168622: reaction in the MetaNetX namespace

Reaction: 1-hexadecanoyl-sn-glycero-3-phosphocholine + N-hexadecanoyl-1,2-di-(9Z-octadecenoyl)-sn-glycero-3-phosphoethanolamine + H(+) = 1,2-dihexadecanoyl-sn-glycero-3-phosphocholine + 1,2-di-(9Z-octadecenoyl)-sn-glycero-3-phosphoethanolamine
Mass and charge balanced.

The same reaction in each source database:
- Rhea 45176: 1,2-di-(9Z-octadecenoyl)-sn-glycero-3-phosphoethanolamine + 1,2-dihexadecanoyl-sn-glycero-3-phosphocholine = N-hexadecanoyl-1,2-di-(9Z-octadecenoyl)-sn-glycero-3-phosphoethanolamine + 1-hexadecanoyl-sn-glycero-3-phosphocholine + H(+)
